A KEGG ortholog group

Reactions catalysed
- (1'S,5'S)-5'-Hydroxyaverantin + NAD+ <=> 5'-Oxoaverantin + NADH + H+ (R10310)
- (1'S,5'R)-5'-Hydroxyaverantin + NAD+ <=> 5'-Oxoaverantin + NADH + H+ (R10311)

Pathways
- Aflatoxin biosynthesis (map00254)
- Metabolic pathways (map01100)
- Biosynthesis of secondary metabolites (map01110)

Modules
- Aflatoxin biosynthesis, malonyl-CoA => aflatoxin B1 (M00937)

Functional classification
- Enzymes > 1. Oxidoreductases > 1.1  Acting on the CH-OH group of donors > 1.1.1  With NAD+ or NADP+ as acceptor > 1.1.1.352  this ortholog

The ortholog described above: 5'-hydroxyaverantin dehydrogenase
KEGG ortholog K17652
Symbol: ADHA
EC: 1.1.1.352

Cross-references
- COG: COG1028
- GO: 0140396

References
- Chang PK et al. adhA in Aspergillus parasiticus is involved in conversion of 5'-hydroxyaverantin to averufin. Appl Environ Microbiol 66:4715-9 (2000) doi:10.1128/AEM.66.11.4715-4719.2000
